NLRP3: pathway-derived functional interactions
Reactome functional interaction network. Organism: Homo sapiens.

NLRP3 is acted on by [expression control] BATF.
NLRP3 is functionally linked, without direction, to [same complex, shared input] APP, HSP90AB1, SUGT1, TXNIP.
NLRP3 is functionally linked, without direction, to [same complex] ABRAXAS2, BABAM1, BABAM2, BRCC3, MAVS, PYCARD, TOMM70.
NLRP3 is inhibited by (-) [inhibition] HMOX1.